Relations of Homo sapiens NCAPH in PhosphoSitePlus, through Pathway Commons

NCAPH has its phosphorylation controlled by CDK2 [PMID 16565220, 17924679, 18669648, 18847512, 19276368, 20068231 and 17 more]; CSNK2A1 [PMID 14607834, 17066080, 21983960].